MNXR198545: S-adenosyl-L-methionine:precorrin-3B C17-methyltransferase

Reaction: S-adenosyl-L-homocysteine + precorrin-4 + 3 H(+) = S-adenosyl-L-methionine + precorrin-3B
Mass and charge balanced.
EC numbers: 2.1.1.131 (precorrin-3B C(17)-methyltransferase)

The same reaction in each source database:
- KEGG R05180 (S-adenosyl-L-methionine:precorrin-3B C17-methyltransferase): S-Adenosyl-L-methionine + Precorrin 3B <=> S-Adenosyl-L-homocysteine + Precorrin 4
- MetaCyc 2.1.1.131-RXN: S-adenosyl-L-methionine + precorrin-3B => 2 H+ + precorrin-4 + S-adenosyl-L-homocysteine
- Rhea 12761: precorrin-3B + S-adenosyl-L-methionine = precorrin-4 + S-adenosyl-L-homocysteine + 3 H(+)
- VMH PC17M: S-Adenosyl-L-methionine + Precorrin 3B => 3 h + S-Adenosyl-L-homocysteine + Precorrin 4
